Reaction: Hexadecanoyl-phosphate (n-C16:1) + sn-glycerol 3-phosphate = 1-hexadec-9-enoyl-sn-glycerol 3-phosphate + phosphate
Not balanced or not checked.
Compounds:
- Hexadecanoyl-phosphate (n-C16:1) (MNXM147482; biggM:hdceap)
- sn-glycerol 3-phosphate (MNXM66; chebi:57597), C3H7O6P, charge -2, SMILES O=P([O-])([O-])OC[C@H](O)CO
- 1-hexadec-9-enoyl-sn-glycerol 3-phosphate (MNXM91047; biggM:1hdec9eg3p)
- phosphate (MNXM9; chebi:43474), HO4P, charge -2, SMILES [H]OP(=O)([O-])[O-]

The same reaction in each source database:
- BiGG: 1-hexadec-9-enoyl-sn-glycerol 3-phosphate + H+ + Phosphate = Glycerol 3-phosphate + Hexadecanoyl-phosphate (n-C16:1)

Names: Acyl-phosphate:glycerol-3-phosphate acyltransferase (C16:1)

Source identifiers: BiGG APG3PAT161
MetaNetX MNXR95873
